α-linolenate biosynthesis I (plants and red algae)

Organisms with evidence: Arabidopsis thaliana, Arabidopsis thaliana
Source: PlantCyc 17.0

Reactions in order:
1. a [glycerolipid]-linoleate + 2 reduced ferredoxin [iron-sulfur] cluster + dioxygen + 2 H+ => a [glycerolipid]-α-linolenate + 2 oxidized ferredoxin [iron-sulfur] cluster + 2 H2O (EC 1.14.19.35; RXN-9667)
   enzyme: linolenate Δ15 desaturase [Arabidopsis thaliana], encoded by AT2G29980; located in endoplasmic reticulum; evidence: PMID 8102138. Note: ER linoleate desaturase introduces a third double bond (delta-15) in linolenate in linolenate-containing phosphatidylcholine, an important extra-plastidial membrane lipid.
   enzyme: linolenate Δ15 desaturase [Arabidopsis thaliana], gene not recorded; located in chloroplast; evidence: PMID 8226956. Note: Chloroplast omega-3 desaturase desaturates 16:2 and 18:2 fatty acids to 16:3 and 18:3 on all 16:2- or 18:2-containing chloroplast membrane lipids including phosphatidylglycerol, monogalactosyldiacylglycerol, digalactosyldiaclyglycerol, and sulfoguinovosyldiacylglycerol. However, the further desaturated products of phosphatidylglycerol are minor composites of the chloroplast membrane lipid pool.
   enzyme: linolenate Δ15 desaturase [Arabidopsis thaliana], gene not recorded; located in chloroplast; evidence: PMID 7846164. Note: Fad8-encoded fatty acid desaturase is functionally equivalent to fad7-encoded desaturase. The fad8 gene expression is low temperature induced.
2. a [glycerolipid]-linoleate + 2 ferrocytochrome b5 + dioxygen + 2 H+ => a [glycerolipid]-α-linolenate + 2 ferricytochrome b5 + 2 H2O (EC 1.14.19.25; RXN-16046)
   no enzyme is linked to this step in the database

Genes (1): AT2G29980

Identifier: PWY-5997
Pathway class: α-Linolenate Biosynthesis
References: PMID 16718484, 11814526, 21344183, 18256901

Summary:
General Background α-linolenate (often refferred to as simply linolenate) is a polyunsaturated fatty acid (18:3) that is an important constituent of plant membranes. It is also known as an ω-3 fatty acid, referring to the position of the first double bond from the methyl end of the fatty acid. Seed oils are the richest sources of α-linolenate, especially those of rapeseed (canola), soybeans, walnuts, flaxseed (Linseed), perilla, chia and hemp. It is also common in the lipids that are found in thylakoid membranes in the green leaves of broadleaf plants, and in cyanobacteria and alga [PMID 4621688, 414660]. α-linolenate is an essential fatty acid for animals, and is considered an essential dietary requirement for all mammals. About This Pathway In all plant tissues, the major glycerolipids are first synthesized using only palmityl (16:0) and oleoyl (18:1) acyl groups, the products of the plastidic saturated fatty acid synthesis (see palmitate biosynthesis II (bacteria and plants), stearate biosynthesis II (plants) and oleate biosynthesis I (plants)). Subsequent desaturation of the fatty acids to the highly unsaturated forms typical of the membranes of plant cells is carried while they are already attached to lipids. Most of the oleoyl-[acp] is released from the [acp]-moiety and exported from the plastid to the endoplasmic reticulum (ER), and is converted to oleoyl-CoA in the process by the plastidic acyl-CoA synthetase. The oleoyl-CoA is incorporated into lipids, forming a 1,2-diacyl-sn-glycerol-3-phosphate, a diacylglycerol, and a phosphatidylcholine. Further desaturation of the oleoyl groups to linoleoyl groups in the ER occurrs while incorporated into lipids. The first step, which produces a lipid linoleoyl group, is catalyzed by the fatty acyl Δ15 desaturase (endoplasmic reticulum), encoded by the FAD2 gene. The second step, which produces a lipid α-linolenoyl group, is catalyzed by the FAD3-encoded fatty acyl Δ15 desaturase (endoplasmic reticulum). A smaller portion of the oleoyl-[acp] molecules can be incorporated into a 1,2-diacyl-sn-glycerol-3-phosphate and a diacylglycerol within the chloroplast. In this case, the desaturation to a lipid linoleoyl group occurs by a plastidic desaturase, which is encoded by the FAD6 gene, and further desaturation into a lipid α-linolenoyl group is catalyzed by two plastidic desaturases, encoded by the FAD7 and FAD8 genes [PMID 12232435, 11814526].
